NR2C1 (Homo sapiens): relations recorded in Comparative Toxicogenomics Database
This database curates links between chemicals and genes. Its gene-to-gene pairs are inferred by rule, often only because both genes are linked to the same chemical, so the cited papers may not show a direct effect.

NR2C1 has its expression controlled by NOG [PMID 27188386].
NR2C1 is affected by Aflatoxin B2 alpha [PMID 30157460]; FR900359 [PMID 37730182]; Selenium [PMID 19244175]; Vitamin E [PMID 19244175]; acrylamide [PMID 32763439]; all-trans-retinoic acid [PMID 17389641, 33167477]; aristolochic acid A [PMID 33212167]; benzo[a]pyrene [PMID 27901495, 30157460]; benzo[a]pyrene diol epoxide I [PMID 19150397]; benzo[e]pyrene [PMID 30157460]; bisphenol A [PMID 33670352, 34947998]; coumestrol [PMID 19167446]; dicrotophos [PMID 28302478]; dorsomorphin [PMID 27188386]; doxorubicin [PMID 29803840]; entinostat [PMID 26272509, 27188386]; fulvestrant [PMID 31601247]; methapyrilene [PMID 30157460]; methyl methanesulfonate [PMID 23649840]; methylmercury chloride [PMID 28001369]; paracetamol [PMID 21420995, 29067470, 33387578]; phenylmercury acetate [PMID 26272509, 27188386]; sunitinib [PMID 31533062]; temozolomide [PMID 31758290]; trichostatin A [PMID 26272509, 27188386].
NR2C1 is affected by valproic acid [PMID 23179753, 25979313, 27188386, 28001369].